Curated chemical-gene interactions, Comparative Toxicogenomics Database
Organism: Canis lupus familiaris

Effects on cell and tissue processes:
- the compound promotes the reaction [Contrast Media results in increased vasoconstriction], in Kidney (PMID 2240059)
- the compound promotes the reaction [Adenosine results in increased vasodilation], in Muscles, Blood Vessels (PMID 7377365)
- the compound results in increased vasodilation, in Coronary Vessels, Microvessels (PMID 2805245)

Compound: Dipyridamole (MeSH D004176)
